Regulon: ylxR regulon
Species: Bacillus subtilis subsp. subtilis str. 168
Database: Abasy Atlas
Regulator gene: BSU16610, molecular ruler co-factor for RNA; new fold

Targets (36):
- hisD (BSU34910), histidinol dehydrogenase: weak evidence
- artQ (BSU23970), arginine transport system permease protein ArtQ: weak evidence
- hisF (BSU34870), imidazole glycerol phosphate synthase subunit HisF: weak evidence
- hisG (BSU34920), ATP phosphoribosyltransferase: weak evidence
- hisA (BSU34880), 1-(5-phosphoribosyl)-5-[(5- phosphoribosylamino)methylideneamino] imidazole-4-carboxamide isomerase: weak evidence
- hisB (BSU34900), imidazoleglycerol-phosphate dehydratase: weak evidence
- artP (BSU23980), arginine-binding extracellular protein ArtP: weak evidence
- opuCB (BSU33820), glycine betaine/carnitine/choline transport system permease protein OpuCB: weak evidence
- opuCC (BSU33810), glycine betaine/carnitine/choline-binding protein OpuCC: weak evidence
- opuCA (BSU33830), glycine betaine/carnitine/choline transport ATP-binding protein OpuCA: weak evidence
- hisH (BSU34890), imidazole glycerol phosphate synthase subunit HisH: weak evidence
- hisI (BSU34860), histidine biosynthesis bifunctional protein HisIE: weak evidence
- opuCD (BSU33800), glycine betaine/carnitine/choline transport system permease protein OpuCD: weak evidence
- artM (BSU23960), high affinity arginine ABC transporter (ATP-binding protein): weak evidence
- proB (BSU13120), glutamate 5-kinase 1: weak evidence
- proA (BSU13130), gamma-glutamyl phosphate reductase: weak evidence
- yufS (BSU31590), hypothetical protein: weak evidence
- yurN (BSU32590), fructose-amino acid permease: weak evidence
- yoyE (BSU19639), hypothetical protein: weak evidence
- yhfH (BSU10230), hypothetical protein: weak evidence
- frlB (BSU32610), fructosamine deglycase FrlB: weak evidence
- frlD (BSU32570), fructosamine kinase FrlD: weak evidence
- rpsN2 (BSU08880), alternative ribosomal protein S14: weak evidence
- carA (BSU11230), carbamoyl-phosphate synthase arginine-specific small chain: weak evidence
- hisZ (BSU34930), ATP phosphoribosyltransferase regulatory subunit: weak evidence
- argH (BSU29440), argininosuccinate lyase: weak evidence
- yurM (BSU32580), fructose-amino acid permease: weak evidence
- argJ (BSU11200), arginine biosynthesis bifunctional protein ArgJ: weak evidence
- yurO (BSU32600), fructose amino acid-binding lipoprotein: weak evidence
- yurJ (BSU32550), ABC transporter ATP-binding protein: weak evidence
- carB (BSU11240), carbamoyl-phosphate synthase arginine-specific large chain: weak evidence
- argB (BSU11210), acetylglutamate kinase: weak evidence
- argC (BSU11190), N-acetyl-gamma-glutamyl-phosphate reductase: weak evidence
- argD (BSU11220), acetylornithine aminotransferase: weak evidence
- argF (BSU11250), ornithine carbamoyltransferase: weak evidence
- argG (BSU29450), argininosuccinate synthase: weak evidence
